SynGO synapse annotation of Cacna1b
Organism: Rattus norvegicus
Type: Gene Ontology causal activity model
Rationale: Transverse hippocampal slices (400 micromolar) were submerged and continuously superfused with Krebs. Synaptic transmission was elicited and field EPSPs (excitatory post synaptic potentials) were recorded with 1- to 3-Mohm pipettes filled with 3 M NaCI. Synaptic strength was monitored as maximal slope of the field EPSP recorded in hippocampal area CA1 during 0.033-Hz stimulation of the Schaffer collateral and commisural pathways. Figs 1A, B show the contribution of Cav2.2 (N-type) to synaptic vesicle exocytosis by demonstrating that a specific blocker of N-type channels (omega-Conotoxin-GVIA) causes a rapid (but incomplete) depression of synaptic transmission. 16/5/2017 Pim - N-type calcium channels are typified by the CACNA1B subunit.. Experimental description: Transverse hippocampal slices were obtained from 3- to 4-week old Sprague-Dawley rats

Annotated activities:
1. voltage-gated calcium channel activity involved in regulation of presynaptic cytosolic calcium levels, enabled by Cacna1b [field potential recording, pharmacological assay: PMID 7832825]
   occurs in: Schaffer collateral - CA1 synapse [PMID 7832825]
2. voltage-gated calcium channel activity involved in regulation of presynaptic cytosolic calcium levels, enabled by Cacna1b [field potential recording, pharmacological assay: PMID 7832825]
   occurs in: glutamatergic synapse (part of hippocampal formation) [PMID 7832825]

Gene products: Cacna1b